Automatic matches of the figure's words to Homo sapiens gene names (unchecked): ACE2, TMPRSS2, CTSA, CTSB, CTSC, CTSD, CTSE, CTSF, CTSG, CTSH, CTSK, CTSL, CTSO, CTSS, CTSV, CTSW, CTSZ, PPP1CA, RTN1, ZFYVE9, RTN4, SPECC1

Caption: SARS-COV-2 life cycle and therapeutic targets. (A) Attachment and entry: SARS-CoV-2 can enter host cells either via endosomes or via fusion between the viral envelope and the host cell membrane. Both routes involve viral S protein binding to the entry receptor ACE2 on host cell, triggering conformational changes in S1 subunit and exposing the S2′ cleavage site in the S2 subunit. In the presence of TMPRSS2, it cleaves the S2′ site directly at the cell surface (cell surface entry). While in the absence of TMPRSS2 (endosomal entry), the virus–ACE2 complex is taken into the cell through clathrin-mediated endocytosis. consequently, cathepsins in acidic endolysosomes cleave the S2′ site. Fusion initiates as S1 dissociates from S2, inducing major conformational changes in the S2 subunit, and leading to protrusion of the FP forward into the target membrane OR as the cleavage of the S2′ site exposes the fusion peptide (FP). Viral RNA is released into the cytoplasm after formation of fusion pores. (1) Agents that disrupt interaction between the S protein and ACE2 receptor can inhibit both entry pathways. Ex: human recombinant soluble ACE2 (hrsACE2), an ACE2 mimetic, have been shown to inhibit the attachment of the virus to the cells by misleading viruses to bind to a pseudo receptor, and antibodies released by vaccination block virus binding to ACE2. Serine protease inhibitors camostat mesylate and nafamostat restrict the TMPRSS2-mediated entry pathway. Antimalarials hydroxychloroquine and chloroquine block endosomal acidification, which is necessary for cathepsin activity, consequently limiting the cathepsin-mediated entry pathway (103). (B) Translation and transcription: The translation of viral ORF1a/b by host ribosomes produces two polyproteins, pp1a and pp1ab. proteolytic cleavage of pp1a and pp1ab by 2 cysteine proteases located within nsp3 (PLpro) and nsp5 (Mpro) releases 16 non- structural proteins, nsp1–11 (from pp1a) and nsp1–10, and nsp12–16 (from pp1ab), which are important for the viral replication and packaging of a new generation of viruses (103). Nsp12–16 form the replication-transcription complex (RTC). Nsp12 (RdRP), alongside its two cofactors nsp7 and nsp8, drives replication and transcription to produce full-length genomic and sub-genomic RNAs (sgRNAs). Nsp14 (Proofreading exonuclease) ensures error correction. Nsp13 (Helicase/NTPase and RNA 5′-triphosphatase activity), Nsp14 (N7-methyltransferase), and Nsp16+ Nsp10 (2′-O-methyltransferase complex) are required for Viral RNA capping to mimic host mRNA, increasing RNA stability and immune evasion (103). Ritonavir and Lopinavir (Antiretrovirals): decrease the viral load by inhibiting viral protease Mpro. Carmofur (1-hexylcarbamoyl-5-fluorouracil): an approved anticancer drug, have been shown to potently inhibit Mpro activity in vitro. (3) Remdesivir, Favipiravir, Galidesivir, and Levovir (Antivirals): halt the replication of the viral genome within the host cell by inhibiting the viral coded enzyme RNA-dependent RNA polymerase (RdRp). Ciclesonide (Glucocorticoid): It inhibits viral replication by interacting, directly or indirectly, with viral nsp15 (103). (C) Viral RNA and structural proteins (M, E, N, and S) are assembled into virions in host ER and Golgi apparatus, where M + E proteins form the viral envelope and N protein enhances RNA packaging. The mature viruses get released via exocytosis to infect other cells (103). CIM-834: binds and stabilizes the M protein in its short form in vitro, thereby inhibiting its oligomerization, which is crucial for successful viral particles assembly (103). ACE2 R, Angiotensin-converting enzyme 2 receptor; TMPRSS2, Transmembrane protease, serine 2; ORF, open frame reading; Nsp, non-structural proteins. Mpro, main protease; PLpro, papain-like protease; RdRP, RNA-dependent RNA polymerase; Rough ER, rough endoplasmic reticulum
Paper: Comprehensive review on COVID-19: etiology, pathogenicity, and treatment. Amr El Zawily, et al. Front Med (Lausanne). 2025;12(NA). PMC12502089, F1
Pathway figure: SARS-COV-2 life cycle and therapeutic targets
